Mannoheptulose
Rattus norvegicus, Comparative Toxicogenomics Database, MeSH D008356

Interactions in context:
- Mannoheptulose inhibits the reaction [Glucose results in increased expression of IAPP mRNA] (PMID 9142872)
